NUDT16L2P (Homo sapiens): relations recorded in Comparative Toxicogenomics Database

NUDT16L2P is affected by aflatoxin B1 [PMID 27153756]; benzo[a]pyrene [PMID 27901495]; cyclosporin A [PMID 20106945, 27989131].